# NCOA3 (nuclear receptor coactivator 3)

Organism: Homo sapiens
Source: CollecTRI
Content: signed transcription factor to target gene interactions collected from curated and text-mined resources

Activated targets (21):
- KRT1 (keratin 1): GOA; PMID 17082781
- GNRH1 (gonadotropin releasing hormone 1): ExTRI, GEREDB; PMID 19357364
- FSHB (follicle stimulating hormone subunit beta): ExTRI, GEREDB; PMID 19357364
- LTF (lactotransferrin): GEREDB; PMID 15525592
- NR1I3 (nuclear receptor subfamily 1 group I member 3): GEREDB; PMID 17950690
- SFTPB (surfactant protein B): ExTRI, GEREDB; PMID 10617585
- LORICRIN (loricrin cornified envelope precursor protein): GOA; PMID 17082781
- IL6 (interleukin 6): GEREDB; PMID 15383283
- JUN (Jun proto-oncogene, AP-1 transcription factor subunit): GEREDB; PMID 16860316, 16877447
- CCND1 (cyclin D1): ExTRI, SIGNOR; PMID 11358796, 15808510, 19095746
- MMP7 (matrix metallopeptidase 7): GEREDB, TRRUST; PMID 18162290
- AR (androgen receptor): ExTRI, GEREDB; PMID 10965917, 17108143, 19305643
- VDR (vitamin D receptor): GEREDB; PMID 18212051
- SRC (SRC proto-oncogene, non-receptor tyrosine kinase): ExTRI, GEREDB; PMID 12650696, 17671194, 19305643
- MMP10 (matrix metallopeptidase 10): GEREDB, TRRUST; PMID 18162290
- BCL2 (BCL2 apoptosis regulator): TRRUST; PMID 22213475
- PPARA (peroxisome proliferator activated receptor alpha): GOA; PMID 15001550
- FLG (filaggrin): GOA; PMID 17082781
- SNAI1 (snail family transcriptional repressor 1): ExTRI, NTNU curated; PMID 23762395
- EPO (erythropoietin): ExTRI, TRRUST; PMID 20368990
- IGF1R (insulin like growth factor 1 receptor): GEREDB; PMID 15548698, 17145884

Repressed targets (1):
- IGFBP3 (insulin like growth factor binding protein 3): ExTRI, GEREDB; PMID 18212051, 20534466

Targets with no sign in the literature, counted as activated by default (53):
- AKT1 (AKT serine/threonine kinase 1): ExTRI; PMID 16877447, 20305690
- ATAD2 (ATPase family AAA domain containing 2): ExTRI; PMID 17998543
- BRCA1 (BRCA1 DNA repair associated): ExTRI, TRRUST; PMID 21914189
- C4A (complement C4A (Chido/Rodgers blood group)): ExTRI; PMID 17360478
- CACNA1E (calcium voltage-gated channel subunit alpha1 E): ExTRI; PMID 20124470
- CALCA (calcitonin related polypeptide alpha): ExTRI; PMID 17360478
- CARM1 (coactivator associated arginine methyltransferase 1): ExTRI; PMID 14966289, 15988012, 22977234
- CCDC80 (coiled-coil domain containing 80): ExTRI; PMID 21871888
- CCNE1 (cyclin E1): ExTRI; PMID 16938873
- CDK1 (cyclin dependent kinase 1): ExTRI; PMID 22163316, 22213475
- CDKN1A (cyclin dependent kinase inhibitor 1A): ExTRI; PMID 20305690
- CHUK (component of inhibitor of nuclear factor kappa B kinase complex): ExTRI; PMID 15808510
- CREBBP (CREB binding lysine acetyltransferase): ExTRI; PMID 10777539, 11747826, 14966289, 15798179, 22608253, 22977234
- CYP1A1 (cytochrome P450 family 1 subfamily A member 1): ExTRI; PMID 14729673
- CYP2B6 (cytochrome P450 family 2 subfamily B member 6): ExTRI; PMID 20079471
- EP300 (EP300 lysine acetyltransferase): ExTRI; PMID 14966289
- ERBB2 (erb-b2 receptor tyrosine kinase 2): ExTRI, TRRUST; PMID 10991938, 19005469
- ESR1 (estrogen receptor 1): ExTRI; PMID 11768608, 15289619, 21217774
- FCER1G (Fc epsilon receptor Ig): ExTRI; PMID 15145939
- FLII (FLII actin remodeling protein): ExTRI; PMID 15988012
- GRIP1 (glutamate receptor interacting protein 1): ExTRI; PMID 14966289
- HMOX1 (heme oxygenase 1): ExTRI; PMID 22370642
- HOXC8 (homeobox C8): ExTRI; PMID 21047772
- IRF8 (interferon regulatory factor 8): ExTRI; PMID 16305739
- KAT2B (lysine acetyltransferase 2B): ExTRI; PMID 10777539
- MED1 (mediator complex subunit 1): ExTRI; PMID 21593191
- MMP2 (matrix metallopeptidase 2): ExTRI; PMID 22693611
- MSH6 (mutS homolog 6): ExTRI; PMID 11747826, 14966289
- MSR1 (macrophage scavenger receptor 1): ExTRI; PMID 19463689
- MYH14 (myosin heavy chain 14): ExTRI; PMID 17360478
- NCOA3 (nuclear receptor coactivator 3): ExTRI; PMID 11328819, 12370804, 16648476, 16916939, 19305643, 20124470, 22283414, 23388826, 23660594
- NFE2L2 (NFE2 like bZIP transcription factor 2): GEREDB; PMID 16756760
- NRIP1 (nuclear receptor interacting protein 1): ExTRI; PMID 23547260
- PCNA (proliferating cell nuclear antigen): ExTRI; PMID 20305690
- PIAS1 (protein inhibitor of activated STAT 1): ExTRI; PMID 22283414
- PLAC1 (placenta associated 1): ExTRI, TRRUST; PMID 24304549
- PMEPA1 (prostate transmembrane protein, androgen induced 1): ExTRI; PMID 19463689
- POLR2F (RNA polymerase II, I and III subunit F): ExTRI; PMID 21593191
- PPP1CC (protein phosphatase 1 catalytic subunit gamma): ExTRI; PMID 22163316
- PRKACA (protein kinase cAMP-activated catalytic subunit alpha): ExTRI; PMID 11923473
- PSME3 (proteasome activator subunit 3): ExTRI; PMID 17169389
- PTK2 (protein tyrosine kinase 2): ExTRI; PMID 18593949
- RAC1 (Rac family small GTPase 1): ExTRI; PMID 17575012
- RAC3 (Rac family small GTPase 3): ExTRI; PMID 19305643, 24918060
- RHOA (ras homolog family member A): ExTRI; PMID 17575012
- RRP8 (ribosomal RNA processing 8): ExTRI; PMID 14966289
- SRA1 (steroid receptor RNA activator 1): ExTRI; PMID 11358796, 19305643
- TAT (tyrosine aminotransferase): ExTRI; PMID 16305739
- TMPRSS2 (transmembrane serine protease 2): ExTRI; PMID 19463689
- TNF (tumor necrosis factor): ExTRI; PMID 24918060
- TP53 (tumor protein p53): ExTRI; PMID 23388826
- UBC (ubiquitin C): ExTRI; PMID 15289619
- UBE2C (ubiquitin conjugating enzyme E2 C): ExTRI; PMID 21593191
